Pcyt1a (MGI:MGI:88557)
Organism: Mus musculus
Type: Gene Ontology causal activity model

Annotated activities:
- Pcyt1a acts causally upstream of or within phosphatidylcholine biosynthetic process [PMID 11829742]
- Pcyt1a has protein binding; input Fbxl2 [PMID 21343341]
Other statements:
- Pcyt1a (located in endoplasmic reticulum membrane (part of glycogen accumulating cell; part of lung)) [PMID 15169678]
- Pcyt1a (located in glycogen granule (part of glycogen accumulating cell; part of lung)) [PMID 15169678]